References for The Essential MCU Regulator EMRE (EMRE) Family (TC 8.A.45)

Chapoy Villanueva, H., J.H. Sung, J.A. Stevens, M.J. Zhang, P.M. Nelson, L.S. Denduluri, F. Feng, T.D. O''Connell, D. Townsend, and J.C. Liu. (2023). Distinct effects of cardiac mitochondrial calcium uniporter inactivation via EMRE deletion in the short and long term. J Mol. Cell Cardiol 181: 33-45.
Liu, J.C., N.C. Syder, N.S. Ghorashi, T.B. Willingham, R.J. Parks, J. Sun, M.M. Fergusson, J. Liu, K.M. Holmström, S. Menazza, D.A. Springer, C. Liu, B. Glancy, T. Finkel, and E. Murphy. (2020). EMRE is essential for mitochondrial calcium uniporter activity in a mouse model. JCI Insight 5:.
MacEwen, M.J., A.L. Markhard, M. Bozbeyoglu, F. Bradford, O. Goldberger, V.K. Mootha, and Y. Sancak. (2020). Evolutionary divergence reveals the molecular basis of EMRE dependence of the human MCU. Life Sci Alliance 3:.
Sancak, Y., A.L. Markhard, T. Kitami, E. Kovács-Bogdán, K.J. Kamer, N.D. Udeshi, S.A. Carr, D. Chaudhuri, D.E. Clapham, A.A. Li, S.E. Calvo, O. Goldberger, and V.K. Mootha. (2013). EMRE is an essential component of the mitochondrial calcium uniporter complex. Science 342: 1379-1382.
Tsai, M.F., C.B. Phillips, M. Ranaghan, C.W. Tsai, Y. Wu, C. Willliams, and C. Miller. (2016). Dual functions of a small regulatory subunit in the mitochondrial calcium uniporter complex. Elife 5:.
Vais, H., R. Payne, U. Paudel, C. Li, and J.K. Foskett. (2020). Coupled transmembrane mechanisms control MCU-mediated mitochondrial Ca uptake. Proc. Natl. Acad. Sci. USA 117: 21731-21739.
Van Keuren, A.M., C.W. Tsai, E. Balderas, M.X. Rodriguez, D. Chaudhuri, and M.F. Tsai. (2020). Mechanisms of EMRE-Dependent MCU Opening in the Mitochondrial Calcium Uniporter Complex. Cell Rep 33: 108486.